MNXR172078: prolyl oligopeptidase

Reaction: Lys-Pro-7-Amino-4-trifluoromethylcoumarin (MNXM1099619) + H2O (WATER) = Lysyl-proline (MNXM1371379) + 7-amino-4-(trifluoromethyl)coumarin (MNXM47736)
Not balanced or not checked.
Compounds:
- Lys-Pro-7-Amino-4-trifluoromethylcoumarin (MNXM1099619; sabiorkM:29938)
- H2O (WATER; mnx:WATER), H2O, charge 0, SMILES [H]O[H]
- Lysyl-proline (MNXM1371379; biggM:CE5869), C11H22N3O3, charge 1, SMILES [NH3+]CCCCC([NH3+])C(=O)N1CCCC1C(=O)[O-]
- 7-amino-4-(trifluoromethyl)coumarin (MNXM47736; chebi:51772), C10H6F3NO2, charge 0, SMILES NC1=CC=C2C(=C1)OC(=O)C=C2C(F)(F)F
EC numbers: 3.4.21.26 (prolyl oligopeptidase)

The same reaction in each source database:
- SABIO-RK 14178: H2O + Lys-Pro-7-Amino-4-trifluoromethylcoumarin = Lys-Pro + 7-Amino-4-trifluoromethylcoumarin
